Relations of Homo sapiens TBC1D8-AS1 in Comparative Toxicogenomics Database, through Pathway Commons

TBC1D8-AS1 is affected by bisphenol A [PMID 33670352].